Galactose metabolism in Salmonella newport (strain SL254)

Class: Carbohydrate metabolism

Member: Galactokinase, gene galK (SNSL254_A0838), UniProt B4SZH7, EC 2.7.1.6
  alpha-D-galactose + ATP = alpha-D-galactose 1-phosphate + ADP + H(+) [RHEA:13553]
  Location: Cytoplasm
  Evidence for the pathway: by sequence model
